Equation: S-formylglutathione + H2O = formate + glutathione + H(+)
Left side:
- S-formylglutathione [S-formylglutathionate(1−)]: CHEBI:57688; formula C11H16N3O7S, charge -1; SMILES [NH3+][C@@H](CCC(=O)N[C@@H](CSC=O)C(=O)NCC(=O)[O-])C(=O)[O-]
- H2O [water]: CHEBI:15377; formula H2O, charge 0; SMILES O
Right side:
- formate: CHEBI:15740; formula CHO2, charge -1; SMILES O=C[O-]
- glutathione [glutathionate(1−)]: CHEBI:57925; formula C10H16N3O6S, charge -1; SMILES [NH3+][C@@H](CCC(=O)N[C@@H](CS)C(=O)NCC(=O)[O-])C(=O)[O-]
- H(+) [hydron]: CHEBI:15378; formula H, charge 1; SMILES [H+]
Reaction SMILES (left to right): [NH3+][C@@H](CCC(=O)N[C@@H](CSC=O)C(=O)NCC(=O)[O-])C(=O)[O-].[H]O[H]>>[H]C(=O)[O-].[NH3+][C@@H](CCC(=O)N[C@@H](CS)C(=O)NCC(=O)[O-])C(=O)[O-].[H+]
Status: approved, chemically balanced.
Specific form of: an S-acylglutathione + H2O = a carboxylate + glutathione + H(+) (RHEA:22708)

Enzymes curated in Swiss-Prot (38 proteins, 26 organisms):
- Escherichia coli (strain K12): yeiG (P33018; experimental; PMID:16567800); frmB (P51025; experimental; PMID:16567800)
- Homo sapiens (Human): ESD (P10768; experimental; PMID:4768551)
- Saccharomyces cerevisiae (strain ATCC 204508 / S288c) (Baker's yeast): YJL068C (P40363; experimental; PMID:10427036)
- Arabidopsis thaliana (Mouse-ear cress): SFGH (Q8LAS8; physiological direction left-to-right; curator inference; PMID:11888210)
- Bos taurus (Bovine): ESD (Q08E20)
- Escherichia coli (strain ATCC 8739 / DSM 1576 / NBRC 3972 / NCIMB 8545 / WDCM 00012 / Crooks): yeiG (B1IYB5); frmB (B1J086)
- Escherichia coli (strain K12 / DH10B): yeiG (B1X7P2); frmB (B1XEU8)
- Escherichia coli (strain SMS-3-5 / SECEC): frmB (B1LIP0); yeiG (B1LKQ1)
- Escherichia coli (strain UTI89 / UPEC): yeiG (Q1R9R8); frmB (Q1RFI8)
- Escherichia coli O139:H28 (strain E24377A / ETEC): frmB (A7ZIA3); yeiG (A7ZNX7)
- Escherichia coli O157:H7: frmB (Q8X5J5); yeiG (Q8X635)
- Escherichia coli O1:K1 / APEC: frmB (A1A834); yeiG (A1AD14)
- Escherichia coli O6:H1 (strain CFT073 / ATCC 700928 / UPEC): yeiG (Q8FFU3); frmB (Q8FKG2)
- Escherichia coli O6:K15:H31 (strain 536 / UPEC): yeiG (Q0TFT6); frmB (Q0TKS8)
- Escherichia coli O9:H4 (strain HS): frmB (A7ZX03); yeiG (A8A215)
- Haemophilus influenzae (strain ATCC 51907 / DSM 11121 / KW20 / Rd): HI_0184 (P44556)
- Mus musculus (Mouse): Esd (Q9R0P3)
- Paracoccus denitrificans (strain Pd 1222): fghA (A1AXZ2)
- Rattus norvegicus (Rat): Esd (B0BNE5)
- Shigella boydii serotype 4 (strain Sb227): yeiG (Q31YW2)
- Shigella dysenteriae serotype 1 (strain Sd197): yeiG (Q32EQ3)
- Shigella flexneri serotype 5b (strain 8401): yeiG (Q0T2X0)
- Shigella sonnei (strain Ss046): yeiG (Q3Z052); frmB (Q3Z551)
- Staphylococcus aureus (strain NCTC 8325 / PS 47): frmB (Q2FUY3; by similarity)
- Staphylococcus aureus (strain Newman): frmB (A0A0H3KFB7; by similarity)
- Sus scrofa (Pig): ESD (Q9GJT2)

Literature: PMID:4200890, PMID:31426813, PMID:4436331, PMID:8892832, PMID:16567800, PMID:4768551

Enzyme classification: EC 3.1.2.12, S-formylglutathione hydrolase
Gene Ontology function: GO:0018738 S-formylglutathione hydrolase activity
Cross-references: Reactome R-HSA-5693724.2; EcoCyc S-FORMYLGLUTATHIONE-HYDROLASE-RXN; MetaCyc S-FORMYLGLUTATHIONE-HYDROLASE-RXN; KEGG R00527
Rhea entry RHEA:14961.
